Pathway: L-leucine biosynthesis
Organism: Cupriavidus pinatubonensis (strain JMP 134 / LMG 1197) (Cupriavidus necator (strain JMP 134))

Class: Amino-acid biosynthesis

Sub-pathway: L-leucine from 3-methyl-2-oxobutanoate
Step 1 of 4: 2-isopropylmalate synthase, gene leuA (Reut_A0953), UniProt Q473V1, EC 2.3.3.13
  3-methyl-2-oxobutanoate + acetyl-CoA + H2O = (2S)-2-isopropylmalate + CoA + H(+) [RHEA:21524]
  Cofactors: Mn(2+)
  Location: Cytoplasm
  Evidence for the pathway: by sequence model
Step 2 of 4: 3-isopropylmalate dehydratase large subunit, gene leuC (Reut_A2314), UniProt Q46YV7, EC 4.2.1.33
  (2R,3S)-3-isopropylmalate = (2S)-2-isopropylmalate [RHEA:32287]
  Cofactors: [4Fe-4S] cluster
  Function: Catalyzes the isomerization between 2-isopropylmalate and 3-isopropylmalate, via the formation of 2-isopropylmaleate.
  Evidence for the pathway: by sequence model
Step 2 of 4: 3-isopropylmalate dehydratase small subunit, gene leuD (Reut_A2312), UniProt Q46YV9, EC 4.2.1.33
  (2R,3S)-3-isopropylmalate = (2S)-2-isopropylmalate [RHEA:32287]
  Evidence for the pathway: by sequence model
Step 3 of 4: 3-isopropylmalate dehydrogenase, gene leuB (Reut_A2311), UniProt Q46YW0, EC 1.1.1.85
  (2R,3S)-3-isopropylmalate + NAD(+) = 4-methyl-2-oxopentanoate + CO2 + NADH [RHEA:32271]
  Cofactors: Mg(2+), Mn(2+)
  Location: Cytoplasm
  Evidence for the pathway: by sequence model
